ERK5 Signalling and Resistance to ERK1/2 Pathway Therapeutics: The Path Less Travelled?
ERK5 Signalling and Resistance to ERK1/2 Pathway Therapeutics: The Path Less Travelled?. Simon J. Cook, et al. Front Cell Dev Biol. 2022;10:839997. PMC9315226, F2

Activation of the ERK5 pathway through gene amplification and/or mRNA over-expression in melanoma. Both the ERK1/2 and ERK5 pathways are de-regulated in melanoma, but by distinct mechanisms. It is well known that the canonical ERK1/2 pathway is activated in melanoma through mutations in NRAS (20%) or BRAF (50%–60%). In the case of BRAF the vast majority of mutations are BRAFV600E/K which cause constitutive activation of BRAF-MEK1/2-ERK1/2 signalling; melanoma cells harbouring BRAFV600E/K are addicted to ERK1/2 signalling and BRAFi and MEK1/2i are now approved for treatment of BRAFV600E/K-mutant melanoma. More recently it has become apparent that the ERK5 pathway is also deregulated at high frequency in melanoma, with 47% of primary and metastatic melanomas exhibiting gene amplification and/or increases mRNA for ERK5 pathway components including MEKK2/3, MEK5, ERK5, and all four MEF2 transcription factors (MEF2A-D). Furthermore, shRNA against ERK5 reduces melanoma cell proliferation in vitro and melanoma growth in xenograft models suggesting that ERK5 therapies could have benefit in melanoma carrying either wild type BRAF or BRAFV600E mutations.

Candidate Homo sapiens genes, from OCR of the figure and alias matching: MAP3K2, MAP3K3, MAP2K5, MAPK7, MEF2A, MEF2B, MEF2C, MEF2D, NRAS, BRAF, FOS
